Pathway figure: Outline of pathways involved in nitrogen regulation in S
Paper: Regulation of Sensing, Transportation, and Catabolism of Nitrogen Sources in Saccharomyces cerevisiae. Weiping Zhang, et al. Microbiol Mol Biol Rev. 2018 Mar;82(1):e00040-17. PMC5813884, F7
Candidate Homo sapiens genes, from OCR of the figure and alias matching: CRTC1, SULT1A1, SULT1A2, SLC6A1, EIF2AK4

Caption: Outline of pathways involved in nitrogen regulation in S. cerevisiae. (A) Pathway of the SPS sensor system mediated by sensing of external amino acids. Ssy1 is activated by external amino acids. The signal is transduced by Ptr3 and activates Ssy5. The activated Ssy5 is responsible for activating two transcriptional factors, Stp1 and Stp2. Finally, Stp1 and Stp2 activate the transcription of relevant genes. (B) Pathway of TOR pathway mediated by sensing of internal amino acids. The accumulation of internal amino acids promotes the establishment of the EGOC and decreases the internal abundance of tRNAs. As a result, TORC1 is activated by the EGOC and derepressed by the reduction of internal tRNAs. Next, the downstream effectors Sch9 and Tap42 are activation by activated TORC1. Finally, the phosphorylation of regulators, such as Gln3, Gat1, and Gcn2, is induced by Sch9. In addition, activated Tap42 promotes its interaction with PP2A, which represses the PP2A-mediated dephosphorylation of regulators. (C) Transcriptional regulatory pathway mediated by NCR. The major activators of NCR, Gln3 and Gat1, are phosphorylated in the presence of preferred nitrogen sources. As a result, the transcriptional activation mediated by these two activators is repressed. (D) Regulation of the GAAC pathway responds to nitrogen sources. Gcn2 is activated under nitrogen repletion conditions, which then represses the transformation of eIF2α from a GDP- to a GTP-bound status. The reduction of eIF2α-GTP decreases the TC, which then inhibits the formation of the PIC. As a result, the translation of GCN4 mRNA is repressed, leading to a decreased intracellular concentration of Gcn4. On the other hand, nitrogen repletion conditions also induce the degradation of the Gcn4 through activation of Srb10. In addition, nitrogen repletion also induces the activation of Pcl5, which then activates Pho85 and finally induces the degradation of Gcn4. The decrease of Gcn4 finally represses the transcriptional activation of relevant genes dependent on Gcn4.
